Pathway figure: M1 and M2 Immune Activation in Parkinson’s Disease: Foe and Ally?
Paper: M1 and M2 Immune Activation in Parkinson’s Disease: Foe and Ally?. Mark S. Moehle, et al. Neuroscience. ;302:59-73. PMC4442748, Figure 1
Text mining of the figure suggests these Homo sapiens genes: IL4R, SYK, JAK1, JAK3, TYK2, STAT6, SOCS1, STAT3, ARG1, CD86, TNF, IL1B

Caption: A broad array of stimuli can induce an M1 pro-inflammatory response. TLR3 binds double stranded DNA (dsDNA). TLR7 binds single stranded RNA (ssRNA). TLR9 binds unmethylated CpG islands in stretches of DNA. Broadly, TLR3, 7, and 9 defend against viral infection. TLR2 binds lipoteichoich acid (LTA) and some other microbial products. TLR4, along with co-receptors MD2 and CD14 (not shown), binds lipopolysaccharide (LPS). TLRs signal through MyD88 and/or TRIF to activate the IRAK family of kinases. IRAKs then cause the translocation of several transcription factors to the nucleus, namely NFkβ, AP1, STAT5, and IRFs. Interferon-gamma (IFNγ) binds and activates a heterodimer of the IFNγ Receptor 1 and 2 (IFNγR1/2). Activation then leads to JAK1/2 activation which leads to STAT5 translocation to the nucleus. Granulocyte modifying- colony stimulating factor (GM-CSF) binds a dodecamer of subunits that forms the GM-CSF Receptor (GMCSF-R), which in turn activates JAK2, RAS and SFK. In addition to causing STAT5 translocation to the nucleus, GM-CSF alters the RAS pathway to increase protein translation, proliferation, and differentiation in innate immune cells. NFkβ, AP1, STAT1/5, and IRFs translocation to the nucleus leads to up-regulation of iNOS as well as the cell surface markers MHCII, CD86, and CD16/32. The production and release of cytokines TNF, IL-6, IL-1β, and IL-12 and chemokines CCL2 and CXCL10 are also up-regulated.
